EC 2.3.1.44: N-acetylneuraminate 4-O-acetyltransferase (BRENDA)
Reaction: acetyl-CoA + N-acetylneuraminate = CoA + N-acetyl-4-O-acetylneuraminate
Class: Transferases > Acyltransferases > Transferring groups other than aminoacyl groups
Synonyms: acetyltransferase, N-acetylneuraminate 4-O-, sialate O-acetyltransferase

Schauer, R. Sialic acids: metabolism of O-acetyl groups (1987), Methods Enzymol., 138, 611-626.
Organisms: Equus asinus, Equus caballus, Tachyglossus aculeatus
Protein: australian monotreme echidna [Tachyglossus aculeatus]
Natural substrates and products: acetyl-CoA + N-acetylneuraminate <=> CoA + N-acetyl-4-O-acetylneuraminate (the 4-O-acetyltransferase is specific for the hydroxyl group at C-4 of the pyranose ring of neuraminic acid) [Equus caballus, Equus asinus, Tachyglossus aculeatus]; acetyl-CoA + N-acetylneuraminate <=> CoA + N-acetyl-4-O-acetylneuraminate (the 4-O-acetyl-group seems to be stable, as no conversion of this sialic acid to other O-acetylated species is observed) [Equus caballus, Equus asinus, Tachyglossus aculeatus]
Specific activity: assay method [Equus caballus, Equus asinus, Tachyglossus aculeatus]
pH optimum: 7.5 (assay at) [Equus caballus, Equus asinus, Tachyglossus aculeatus]
Temperature optimum: 37 °C (assay at) [Equus caballus, Equus asinus, Tachyglossus aculeatus]

Schauer, R. Biosynthesis of N-acetyl-O-acetylneuraminic acids. I. Incorporation of (14C) acetate into sections of the submaxillary salivary gland of ox and horse (1970), Hoppe-Seyler's Z. Physiol. Chem., 351, 595-602.
Organisms: Equus caballus
Natural substrates and products: acetyl-CoA + N-acetylneuraminate -> CoA + N-acetyl-4-O-acetylneuraminate
Source tissue: submaxillary gland

Tiralongo, J.; Schmid, H.; Thun, R.; Iwersen, M.; Schauer, R. Characterisation of the enzymatic 4-O-acetylation of sialic acids in microsomes from equine submandibular glands (2001), Glycoconj. J., 17, 849-858.
Organisms: Equus caballus
Natural substrates and products: acetyl-CoA + N-acetylneuraminate -> CoA + N-acetyl-4-O-acetylneuraminate
Inhibitors (-): 3-dephospho-CoA; 4,4-diisothiocyanatostilbene-2,2-disulfonate; 5'-ADP; 5-IDP; beta-NAD+; CoA (competitive); p-chloromercuribenzoate
Ki: 0.24 mM for CoA
KM: 0.0321 mM for acetyl-CoA
Localisation: microsome
Source tissue: submandibular gland
pH optimum: 6.6
pH range: 5.2-8.5
Temperature optimum: 37 °C (assay at)
Temperature range: 50 °C

Iwersen, M.; Vandamme-Feldhaus, V.; Schauer, R. Enzymic 4-O-acetylation of N-acetylneuraminic acid in guinea-pig liver (1998), Glycoconj. J., 15, 895-904.
Organisms: Cavia porcellus
Natural substrates and products: acetyl-CoA + N-acetylneuraminate -> CoA + N-acetyl-4-O-acetylneuraminate
Inhibitors (-): CoA; MnCl2; p-chloromercuribenzoate; saponin; Triton-X
Ki: 0.0042 mM for CoA
KM: 0.00061 mM for acetyl-CoA
Source tissue: liver; serum
pH optimum: 6.7 (in 70 mM potassium phosphate buffer and the presence of 90 mM KCl)
pH range: 5-8.5
Temperature optimum: 30 °C
Temperature range: 55 °C

Iwersen, M.; Dora, H.; Kohla, G.; Gasa, S.; Schauer, R. Solubilisation and properties of the sialate-4-O-acetyltransferase from guinea pig liver (2003), Biol. Chem., 384, 1035-1047.
Organisms: Cavia porcellus
Substrates and products: acetyl-CoA + ganglioside 9-O-acetyl-GD3 -> CoA + ganglioside 4,9-O-diacetyl-GD3 (110% of the acitivity with ganglioside GD3); acetyl-CoA + ganglioside GD1a -> CoA + 4-O-acetylganglioside GD1a (90% of the acitivity with ganglioside GD3); acetyl-CoA + ganglioside GD2 -> CoA + 4-O-acetylated ganglioside GD2 (48% of the acitivity with ganglioside GD3); acetyl-CoA + ganglioside GD3 -> CoA + 4-O-acetylated ganglioside GD3; acetyl-CoA + ganglioside GQ1b -> CoA + 4-O-acetylated ganglioside GQ1b (125% of the acitivity with ganglioside GD3); acetyl-CoA + ganglioside GT1b -> CoA + 4-O-acetylated ganglioside GT1b (80% of the acitivity with ganglioside GD3)
Inhibitors (-): 3',5'-ADP (80% inhibition at 1 mM); 3'-dephospho-coenzyme A (50% inhibition at 0.022 mM); ATP (20% inhibition at 1 mM); coenzyme A (50% inhibition at 0.013 mM); desulfo-coenzyme A (50% inhibition at 0.013 mM); IDP (30% inhibition at 1 mM); IMP (16% inhibition at 1 mM); ITP (58% inhibition at 1 mM); NADPH (18% inhibition at 1 mM); p-chloromercuribenzoate (100% inhibition at 1 mM); pyridoxal 5'-phosphate (75% inhibition at 1 mM)
Ki: 0.0148 mM for coenzyme A
KM: 0.0012 mM for ganglioside GD3; 0.0036 mM for acetyl-CoA
Specific activity: rapid method for measuring enzyme activity using ganglioside GD3
Source tissue: liver
pH range: 5.6 (solubilized enzyme, presence of KCl and K2HPO4)
Temperature optimum: 30 °C (solubilized enzyme, presence of KCl and K2HPO4)
Purification: analysis of solubilisation by detergent CHAPS. Need for an unknown low molecular mass and heat-stable cofactor